A lipid-related gene of Mus musculus (LIPID MAPS Proteome Database).

GO process: attachment of GPI anchor to protein (IEA)
GO component: GPI-anchor transamidase complex (IEA)
Domains: Phosphatidylinositol-glycan biosynthesis class S protein

Together, these records describe Pigs, phosphatidylinositol glycan anchor biosynthesis, class S (Mus musculus).